EC 3.2.1.55: non-reducing end alpha-L-arabinofuranosidase

Reaction catalysed:
- Hydrolysis of terminal non-reducing alpha-L-arabinofuranoside residues in alpha-L-arabinosides
Other names: alpha-L-arabinofuranosidase; arabinofuranosidase; arabinosidase
Comments:
- Acts on alpha-L-arabinofuranosides, alpha-L-arabinans containing (1,3)- and/or (1,5)-linkages, arabinoxylans and arabinogalactans.
- Some EC 3.2.1.23 and EC 3.2.1.38 enzymes also hydrolyze alpha-L-arabinosides. cf. EC 3.2.1.185.
- Formerly EC 3.2.1.79.
Class: Hydrolases (EC 3.-.-.-) > Glycosylases (EC 3.2.-.-) > Glycosidases, i.e. enzymes hydrolyzing O- and S-glycosyl compounds (EC 3.2.1.-)
Pathways recorded on its proteins:
- Glycan metabolism; L-arabinan degradation (40)
- Glycan degradation; xylan degradation (7)
- Glucan metabolism; xyloglucan degradation (2)
- Glycan metabolism; hemicellulose degradation (1)

Swiss-Prot proteins (77 in 41 organisms):
- Acetivibrio thermocellus (strain ATCC 27405 / DSM 1237 / JCM 9322 / NBRC 103400 / NCIMB 10682 / NRRL B-4536 / VPI 7372) (Clostridium thermocellum): Cthe_2548 (A3DIH0)
- Arabidopsis thaliana (Mouse-ear cress): ASD1 (Q9SG80), ASD2 (Q8VZR2), BXL1 (Q9FGY1), BXL3 (Q9LXD6)
- Aspergillus awamori (Black koji mold): abfA (Q96X54), abfB (Q9C4B1)
- Aspergillus clavatus (strain ATCC 1007 / CBS 513.65 / DSM 816 / NCTC 3887 / NRRL 1 / QM 1276 / 107): abfB (A1CGD1), abfC (A1CQC3)
- Aspergillus flavus (strain ATCC 200026 / FGSC A1120 / IAM 13836 / NRRL 3357 / JCM 12722 / SRRC 167): abfA (B8NKA3), abfB (B8N7I7), abfC (B8NIX4)
- Aspergillus fumigatus (strain ATCC MYA-4609 / CBS 101355 / FGSC A1100 / Af293) (Neosartorya fumigata): abfB (Q4WL66), abfC (Q4WTB3)
- Aspergillus fumigatus (strain CBS 144.89 / FGSC A1163 / CEA10) (Neosartorya fumigata): abfC (B0XQB2)
- Aspergillus kawachii (strain NBRC 4308) (White koji mold) (Aspergillus awamori var. kawachi): abfA (Q8NK90), abfB (Q8NK89)
- Aspergillus nidulans (strain FGSC A4 / ATCC 38163 / CBS 112.46 / NRRL 194 / M139) (Emericella nidulans): abfA (Q5BA89), abfB (O74288), abfC (Q5BDV3), axhA-1 (Q5B9Z8), axhA-2 (Q5AUX2)
- Aspergillus niger: abfA (P42254), abfB (P42255), axhA (P79019)
- Aspergillus niger (strain ATCC MYA-4892 / CBS 513.88 / FGSC A1513): abfA (A2Q7E0), abfB (A2R511), abfC (A2QQ94), axhA (A2QFV9)
- Aspergillus oryzae (strain ATCC 42149 / RIB 40) (Yellow koji mold): abfA (Q2U790), abfB (Q2UIM2), axhA (Q2U7D2)
- Aspergillus sojae: axhA (Q9UVX6)
- Aspergillus terreus (strain NIH 2624 / FGSC A1156): abfA (Q0CTV2), abfB (Q0CEE5), abfC (Q0D1I6), axhA (Q0C8B3)
- Aspergillus tubingensis: axhA (P79021)
- Bacillus subtilis (strain 168): abfA (P94531), abf2 (P94552), xynD (Q45071)
- Bacteroides ovatus: asdII (Q59219), xsa (P49943)
- Bacteroides ovatus (strain ATCC 8483 / DSM 1896 / JCM 5824 / BCRC 10623 / CCUG 4943 / NCTC 11153): BACOVA_02654 (A7LXT8), BACOVA_02656 (A7LXU0)
- Bifidobacterium longum: afuB (E7CY70), abfB (Q841V6)
- Bifidobacterium longum subsp. longum (strain ATCC 15707 / DSM 20219 / JCM 1217 / NCTC 11818 / E194b): blArafA (A0A3R0A696)
- Butyrivibrio fibrisolvens: xylB (P45982)
- Cellvibrio japonicus (strain Ueda107) (Pseudomonas fluorescens subsp. cellulosa): arbA (P95470), xynC (P23031)
- Geobacillus stearothermophilus (Bacillus stearothermophilus): abfA (Q9XBQ3)
- Halalkalibacterium halodurans (strain ATCC BAA-125 / DSM 18197 / FERM 7344 / JCM 9153 / C-125) (Bacillus halodurans): abfA (Q9KBR4)
- Medicago sativa (Alfalfa): Xyl1 (P86450)
- Medicago sativa subsp. varia (Alfalfa) (Medicago varia): Xyl1 (A5JTQ2), Xyl2 (A5JTQ3)
- Mycothermus thermophilus (Soft-rot fungus) (Humicola insolens): Abf43 (A0A0F6NRE2), XylL43A (V9TNS0), Xyl43B (V9TT49)
- Paenibacillus polymyxa (Bacillus polymyxa): xynD (P45796)
- Paenibacillus sp: abfA (P0DY88)
- Penicillium canescens: abfA (U6A629), abfB (U6BLZ9)
- Penicillium parvum (Eupenicillium parvum): ABF62A (A0A977JPB5), ABF62C (A0A7H0XJI9)
- Pyricularia oryzae (strain 70-15 / ATCC MYA-4617 / FGSC 8958) (Rice blast fungus) (Magnaporthe oryzae): abfB (G4MMH2)
- Streptomyces avermitilis (strain ATCC 31267 / DSM 46492 / JCM 5070 / NBRC 14893 / NCIMB 12804 / NRRL 8165 / MA-4680): Araf43A (Q82P90)
- Streptomyces chartreusis: P82593, P82594
- Streptomyces coelicolor (strain ATCC BAA-471 / A3(2) / M145): abfB (O54161)
- Streptomyces lividans: abfB (P96463), abfA (P53627)
- Thermobacillus xylanilyticus: AbjA (O69262)
- Thermoclostridium stercorarium (Clostridium stercorarium): xylA (P48790)
- Trichoderma koningii (Hypocrea koningii): xyl1 (P48792)
- Trichoderma reesei (Filamentous fungus) (Hypocrea jecorina): abf1 (Q92455)
- Xylanibacter ruminicola (strain ATCC 19189 / DSM 19721 / CIP 105475 / JCM 8958 / 23) (Prevotella ruminicola): xyl3A (D5EY15)
